MNXR194484: steroid C-25 hydroxylase

Reaction: AH2 + 25-hydroxycholest-1,4-dien-3-one = cholest-1,4-dien-3-one + A + H2O
Not balanced or not checked.
Compounds:
- AH2 (MNXM1105763; chebi:17499), H4*, charge 0, SMILES [H][*]([H])([H])[H]
- 25-hydroxycholest-1,4-dien-3-one (MNXM1120429; chebi:157655), C27H42O2, charge 0, SMILES C[C@H](CCCC(C)(C)O)[C@H]1CC[C@H]2[C@@H]3CCC4=CC(=O)C=C[C@]4(C)[C@H]3CC[C@]12C
- cholest-1,4-dien-3-one (MNXM16678; chebi:157654), C27H42O, charge 0, SMILES CC(C)CCC[C@@H](C)[C@H]1CC[C@H]2[C@@H]3CCC4=CC(=O)C=C[C@]4(C)[C@H]3CC[C@]12C
- A (MNXM35; chebi:13193), H4*, charge 0, SMILES [H][*]([H])([H])[H]
- H2O (WATER; mnx:WATER), H2O, charge 0, SMILES [H]O[H]
EC numbers: 1.17.99.10 (steroid C-25 hydroxylase)

The same reaction in each source database:
- Rhea 65656: cholest-1,4-dien-3-one + A + H2O = 25-hydroxycholest-1,4-dien-3-one + AH2
